Elac2 (MGI:MGI:1890496)
Organism: Mus musculus
Type: Gene Ontology causal activity model

Other statements:
- Elac2 (located in mitochondrial nucleoid) [direct assay: PMID 24703694]
- Elac2 (located in mitochondrion) [high throughput direct assay: PMID 18614015]